Pathway figure: Galangin 3-methyl ether alleviates mouse hypertrophic cardiomyopathy via targeting HDAC2 and subsequently inactivating the PI3K-AKT signaling pathway
Paper: Galangin 3-methyl ether alleviates mouse hypertrophic cardiomyopathy via targeting HDAC2 and subsequently inactivating the PI3K-AKT signaling pathway. Ke Zhang, et al. Acta Pharmacol Sin. 2025 Nov 1;47(3). PMC12932691, F9
Candidate Homo sapiens genes, from OCR of the figure and alias matching: HDAC2, PIK3CA, PIK3CB, PIK3CD, PIK3CG, PIK3R3, PIK3R4, PIK3R5, PIK3R6, PIK3R1, PIK3R2, AKT1, AKT2, AKT3, HDAC6

Caption: Galangin 3-methyl ether (G3-ME) alleviates pathological cardiac hypertrophy both in vivo and in vitro by targeting HDAC2 and subsequently deactivating the PI3K-AKT signaling pathway
